# SLC24A1
Type: protein
Organism: Homo sapiens
Identifier: O60721
Protein name: Sodium/potassium/calcium exchanger 1

Targets:
SLC24A1 up-regulates the quantity of sodium(1+) (chemical) by relocalization. PMID 30173760
SLC24A1 down-regulates the quantity of calcium(2+) (small molecule) by relocalization. PMID 30173760
SLC24A1 down-regulates the quantity of potassium(1+) (small molecule) by relocalization. PMID 30173760